CLK1 (Homo sapiens): relations recorded in HumanCyc
Pathway Commons derived these pairs by rule from the database's reactions. Any PMIDs belong to those reactions, and may not test the pair.

CLK1 catalyses a step that follows the step catalysed by OGA [PMID 11788610].